fibrinolysis pathway
Signed pathway graph from BioCarta. Organism: Homo sapiens.

- alpha-2 antiplasmin inhibits (-) Fibrin E2
- Clot promotes (+) blood coagulation (process)
- Ca2+ promotes (+) blood coagulation (process)
- Thrombin/Thrombin receptor is a complex of F2R, F2 0-0
- Thrombin/Thrombin receptor activates or gives rise to (+) CPB2
- F XIIIa 0-0 is released or formed from Thrombin/Thrombin receptor, F XIII
- F XIIIa 0-0 promotes (+) blood coagulation (process)
- Thrombin/Fibrin is a complex of ATIII, F2 0-0, Fibrinogen
- Thrombin/Fibrin activates or gives rise to (+) PLAT; PLAU
- Thrombin/Fibrin promotes (+) blood coagulation (process)
- Plasminogen activates or gives rise to (+) PLG 0-0
- SERPINB2 inhibits (-) PLG 0-0
- SERPINE1 inhibits (-) PLG 0-0
- Fibrin E1 is a complex of alpha-2 antiplasmin, PLG 0-0, Clot
- Fibrin E1 activates or gives rise to (+) PLAT; PLAU; Fibrin E2
- Fibrin E2 activates or gives rise to (+) PLAT; PLAU
- PLAU activates or gives rise to (+) PLG 0-0
- E is released or formed from Fibrin E2
- PLAT activates or gives rise to (+) PLG 0-0
- PLG 0-0 activates or gives rise to (+) Fibrin E2
- DD is released or formed from alpha-2 antiplasmin, PLG 0-0, CPB2, Fibrin E2

Genes (9): CPB2, F2, F2R, PLAT, PLAU, PLG, SERPINB2, SERPINC1, SERPINE1